Enzyme: 3-amino-4-hydroxybenzoate 2-monooxygenase
EC 1.14.13.249
Class: Oxidoreductases > Acting on paired donors, with incorporation or reduction of molecular oxygen > With NADH or NADPH as one donor, and incorporation of one atom of oxygen into the other donor
Systematic name: 3-amino-4-hydroxybenzoate,NADPH:oxygen oxidoreductase (2-hydroxylating)
Also called: creL (gene name); ptmB3 (gene name); ptnB3 (gene name)

[Reaction]
* 3-amino-4-hydroxybenzoate + NADPH + H+ + O2 = 3-amino-2,4-dihydroxybenzoate + NADP+ + H2O

[Reactions in KEGG]
* 3-Amino-4-hydroxybenzoate + NADPH + H+ + Oxygen <=> 3-Amino-2,4-dihydroxybenzoate + NADP+ + H2O (R12912)

[Substrates]
* 3-amino-4-hydroxybenzoate; NADPH; H+; O2

[Products]
* 3-amino-2,4-dihydroxybenzoate; NADP+; H2O

[Pathways]
* Biosynthesis of various antibiotics (map00998)
* Metabolic pathways (map01100)
* Biosynthesis of secondary metabolites (map01110)

[Comment]
* Requires FAD. The CreL enzyme from the bacterium Streptomyces cremeus participates in the biosynthesis of cremeomycin. The PrmB3 and PtnB3 enzymes from Streptomyces platensis are involved in the biosynthesis of platensimycin and platencin, respectively.

[Orthologs]
* 3-amino-4-hydroxybenzoate 2-monooxygenase (creL, ptmB3, K25563)

[History]
* EC 1.14.13.249 created 2021

[References]
* Smanski MJ et al. Dedicated ent-kaurene and ent-atiserene synthases for platensimycin and platencin biosynthesis. Proc Natl Acad Sci U S A 108:13498-503 (2011) PMID:21825154
* Waldman AJ et al. The Cremeomycin Biosynthetic Gene Cluster Encodes a Pathway for Diazo Formation. Chembiochem 16:2172-5 (2015) PMID:26278892
* Sugai Y et al. A nitrous acid biosynthetic pathway for diazo group formation in bacteria. Nat Chem Biol 12:73-5 (2016) PMID:26689788
* Dong LB et al. Biosynthesis of thiocarboxylic acid-containing natural products. Nat Commun 9:2362 (2018) PMID:29915173
